# PTB domain-containing engulfment adapter protein 1 (gene GULP1, UniProt Q9UBP9, HMDBP08445, locus 2q32.3-q33); also called Cell death protein 6 homolog, PTB domain adapter protein CED-6, Protein GULP

Organism: Homo sapiens
Location: Cytoplasm
General function: Involved in signal transducer activity
Specific function: May function as an adapter protein. Required for efficient phagocytosis of apoptotic cells. Modulates cellular glycosphingolipid and cholesterol transport. May play a role in the internalization and endosomal trafficking of various LRP1 ligands, such as PSAP. Increases cellular levels of GTP-bound ARF6
Domains: PID (PF00640)

## Associated metabolites
Guanosine triphosphate

## References
PMID 14702039, PMID 15815621, PMID 15489334, PMID 18220336, PMID 17205124, PMID 17398097, PMID 10574771, PMID 10574763, PMID 10734103, PMID 16497666, PMID 17643423, PMID 18230608